Pathway figure: PIgR regulation in CF lung
Paper: Lung immunoglobulin A immunity dysregulation in cystic fibrosis. Amandine M. Collin, et al. EBioMedicine. 2020 Oct;60:102974. PMC7495088, F9
Text mining of the figure suggests these Homo sapiens genes: CFTR, PIGR, IL17A

Caption: Model of pIgR regulation in CF lung. First, accumulation of misfolded F508del-CFTR (CFTR*) is responsible for ER stress. Consequently, activation of UPR is able to downregulate SC and S-IgA secretion. Second, Pa infection modulates this pathway (orange arrows). Pa drives host IL-17 response which stimulates PIGR expression and further increases ER stress and UPR activation.[,] In addition, if ER stress caused by Pa infection becomes insufficiently counterbalanced by UPR activation, it may contribute to IgA upregulation, as previously shown. CFTR, cystic fibrosis transmembrane regulator; UPR, unfolded protein response; SC, secretory component; S-IgA, secretory immunoglobulin A; d-IgA, dimeric immunoglobulin A; Pa, Pseudomonas aeruginosa; IL-17, interleukin 17; pIgR, polymeric immunoglobulin receptor.
